GRM5: pathway-derived functional interactions
Reactome functional interaction network. Organism: Homo sapiens.

- GRM5 is acted on by [catalysis, shared input] CYSLTR1, CYSLTR2.
- GRM5 is acted on by [expression control] CREB1, POU2F1, POU3F2.
- GRM5 is functionally linked, without direction, to [same complex, shared input] DLG2, DLG3, DLG4, DLGAP1, DLGAP2, DLGAP3, DLGAP4, GNA11, GNA14, GNA15, GNAQ, GNB1, GNG10, GNG12, GNG13, GNG2, GNG3, GNG4, GNG5, GNG7, GNG8, GNGT1, GNGT2, HOMER1, HOMER2, HOMER3, NLGN1, NLGN2, NLGN3, NLGN4X, NLGN4Y, NRXN1, NRXN2, NRXN3, SHANK1, SHANK2, SHANK3.